Lipoteichoic acid biosynthesis in Listeria monocytogenes serotype 4a (strain HCC23)

Class: Cell wall biogenesis

Member: D-alanine--D-alanyl carrier protein ligase, gene dltA (LMHCC_1649), UniProt B8DEG2, EC 6.2.1.54
  holo-[D-alanyl-carrier protein] + D-alanine + ATP = D-alanyl-[D-alanyl-carrier protein] + AMP + diphosphate [RHEA:55132]
  Location: Cytoplasm
  Function: Catalyzes the first step in the D-alanylation of lipoteichoic acid (LTA), the activation of D-alanine and its transfer onto the D-alanyl carrier protein (Dcp) DltC. In an ATP-dependent two-step reaction, forms a high energy D-alanyl-AMP intermediate, followed by transfer of the D-alanyl residue as a thiol ester to the phosphopantheinyl prosthetic group of the Dcp. D-alanylation of LTA plays an important role in modulating the properties of the cell wall in Gram-positive bacteria, influencing the net charge of the cell wall.
  Evidence for the pathway: by sequence model
Member: D-alanyl carrier protein, gene dltC (LMHCC_1651), UniProt B8DEG4
  Location: Cytoplasm
  Function: Carrier protein involved in the D-alanylation of lipoteichoic acid (LTA). The loading of thioester-linked D-alanine onto DltC is catalyzed by D-alanine--D-alanyl carrier protein ligase DltA. The DltC-carried D-alanyl group is further transferred to cell membrane phosphatidylglycerol (PG) by forming an ester bond, probably catalyzed by DltD. D-alanylation of LTA plays an important role in modulating the properties of the cell wall in Gram-positive bacteria, influencing the net charge of the cell wall.
  Evidence for the pathway: by sequence model
